Left side:
- glycochenodeoxycholate (outside): CHEBI:36252; formula C26H42NO5, charge -1; SMILES C[C@H](CCC(=O)NCC(=O)[O-])[C@H]1CC[C@H]2[C@@H]3[C@H](O)C[C@@H]4C[C@H](O)CC[C@]4(C)[C@H]3CC[C@]12C
Right side:
- glycochenodeoxycholate (inside): CHEBI:36252; formula C26H42NO5, charge -1; SMILES C[C@H](CCC(=O)NCC(=O)[O-])[C@H]1CC[C@H]2[C@@H]3[C@H](O)C[C@@H]4C[C@H](O)CC[C@]4(C)[C@H]3CC[C@]12C
Reaction SMILES (left to right): [H][C@@]12C[C@H](O)CC[C@]1(C)[C@@]1([H])CC[C@@]3(C)[C@@]([H])(CC[C@]3([H])[C@H](C)CCC(=O)NCC(=O)[O-])[C@]1([H])[C@H](O)C2>>[H][C@@]12C[C@H](O)CC[C@]1(C)[C@@]1([H])CC[C@@]3(C)[C@@]([H])(CC[C@]3([H])[C@H](C)CCC(=O)NCC(=O)[O-])[C@]1([H])[C@H](O)C2
Status: approved, transport across a membrane, chemically balanced.

Enzymes curated in Swiss-Prot (13 proteins, 7 organisms):
- Mus musculus (Mouse): Slc51b, Organic solute transporter subunit beta (Q80WK2; experimental; PMID:16317684); Slc51a, Organic solute transporter subunit alpha (Q8R000; experimental; PMID:16317684); Slco1a5, Solute carrier organic anion transporter family member 1A5 (Q91YY5; by similarity)
- Rattus norvegicus (Rat): Slco1a5, Solute carrier organic anion transporter family member 1A5 (O88397; experimental; PMID:11093941)
- Bos taurus (Bovine): SLC51B, Organic solute transporter subunit beta (A0JNM1; by similarity); SLC51A, Organic solute transporter subunit alpha (Q3T124; by similarity)
- Danio rerio (Zebrafish) (Brachydanio rerio): slc51a, Organic solute transporter subunit alpha (Q66I08; by similarity)
- Homo sapiens (Human): SLCO1A2, Solute carrier organic anion transporter family member 1A2 (P46721; by similarity); SLC51A, Organic solute transporter subunit alpha (Q86UW1; by similarity); SLC51B, Organic solute transporter subunit beta (Q86UW2; by similarity)
- Leucoraja erinaceus (Little skate) (Raja erinacea): slc51b, Organic solute transporter subunit beta (Q90YM4; by similarity); slc51a, Organic solute transporter subunit alpha (Q90YM5; by similarity)
- Xenopus tropicalis (Western clawed frog) (Silurana tropicalis): slc51a, Organic solute transporter subunit alpha (A9ULC7; by similarity)

Literature: PMID:11093941, PMID:16317684

These participants make up RHEA:71859: glycochenodeoxycholate(out) = glycochenodeoxycholate(in)
Cross-references: Reactome R-HSA-192315.3; Reactome R-HSA-194130.5; Reactome R-HSA-9733964.2
